Pathway figure: Action for Biologics Targeting the Type 2 Inflammatory Pathway
Paper: The Immunogenetic Landscape of Allergic Rhinitis: from Cellular Effectors to Gene Regulation and Targeted Therapies. Xu Zhang, et al. Int J Biol Sci. 2026;22(3). PMC12837821, F6
Text mining of the figure suggests these Homo sapiens genes: TSLP, IL13, PC

Caption: Mechanisms of Action for Biologics Targeting the Type 2 Inflammatory Pathway. This figure illustrates the mechanisms of three key biologics targeting different stages of the type 2 inflammatory cascade. Tezepelumab is a monoclonal antibody that acts upstream by binding to and blocking the alarmin TSLP, preventing the initiation of the inflammatory cascade at its source. Dupilumab is a monoclonal antibody that binds to the IL-4 receptor alpha subunit (IL-4Rα), thereby simultaneously blocking the signaling pathways of two key Th2 cytokines, IL-4 and IL-13. Omalizumab is a monoclonal antibody that targets the final effector molecule by binding to free IgE, preventing it from attaching to receptors on effector cells like mast cells (MC) and thereby blocking the trigger for Degranulation and Histamine release
